Aspartate kinase (Aspartokinase, HOM3, UniProt P10869)

Organism: Saccharomyces cerevisiae S288C
EC: 2.7.2.4
Copies in the complex: 2

Reactions catalysed
L-Aspartic acid + Adenosine triphosphate => Adenosine diphosphate + L-Aspartyl-4-phosphate